Reactions with no subsystem in Clostridioides difficile 630
Subsystem of Larocque2014 - Metabolic reconstruction of Clostridium difficile pathogenic strain 630 (iMLTC806cdf) (BioModels MODEL1409240004), a genome-scale metabolic model of Clostridioides difficile 630. It holds 128 reactions.

reaction | equation | compartment | EC | gene rule | PMID
CD0043, CD0042, CD0041 | CD0043 + CD0042 + CD0041 → CD0043:CD0042:CD0041 | cytosol | - | - | -
CD0118, CD2199, CD2198 | CD0118 + CD2199 + CD2198 → CD0118:CD2199:CD2198 | cytosol | - | - | -
CD0135, CD0136, CD0137 | CD0135 + CD0136 + CD0137 → CD0135:CD0136:CD0137 | cytosol | - | - | -
CD0206, CD0207, CD0208 | CD0206 + CD0207 + CD0208 → CD0206:CD0207:CD0208 | cytosol | - | - | -
CD0284, CD0285 | CD0284 + CD0285 → CD0284:CD0285 | cytosol | - | - | -
CD0286, CD0287, CD0288, CD0289 | CD0286 + CD0287 + CD0288 + CD0289 → CD0286:CD0287:CD0288:CD0289 | cytosol | - | - | -
CD0431, CD0430 | CD0431 + CD0430 → CD0431:CD0430 | cytosol | - | - | -
CD0491, CD0492, CD0493, CD0494 | CD0491 + CD0492 + CD0493 + CD0494 → CD0491:CD0492:CD0493:CD0494 | cytosol | - | - | -
CD0723, acoA, acoB | CD0723 + acoA + acoB → CD0723:acoA:acoB | cytosol | - | - | -
CD0723, acoL | CD0723 + acoL → CD0723:acoL | cytosol | - | - | -
CD0728, CD0725, CD0727, CD0717, CD0724 | CD0728 + CD0725 + CD0727 + CD0717 + CD0724 → CD0728:CD0725:CD0727:CD0717:CD0724 | cytosol | - | - | -
CD0728, CD0726, CD0727, CD0717, CD0724 | CD0728 + CD0726 + CD0727 + CD0717 + CD0724 → CD0728:CD0726:CD0727:CD0717:CD0724 | cytosol | - | - | -
CD0863, CD0862, CD0861 | CD0863 + CD0862 + CD0861 → CD0863:CD0862:CD0861 | cytosol | - | - | -
CD1000, CD1001, CD0999 | CD1000 + CD1001 + CD0999 → CD1000:CD1001:CD0999 | cytosol | - | - | -
CD1074, CD1076, CD1077, CD1078 | CD1074 + CD1076 + CD1077 + CD1078 → CD1074:CD1076:CD1077:CD1078 | cytosol | - | - | -
CD1083, CD2280, CD2282 | CD1083 + CD2280 + CD2282 → CD1083:CD2280:CD2282 | cytosol | - | - | -
CD1386, CD1387 | CD1386 + CD1387 → CD1386:CD1387 | cytosol | - | - | -
CD1587, CD1588, CD1589 | CD1587 + CD1588 + CD1589 → CD1587:CD1588:CD1589 | cytosol | - | - | -
CD1904, CD2989, CD2990 | CD1904 + CD2989 + CD2990 → CD1904:CD2989:CD2990 | cytosol | - | - | -
CD1979, CD1978, CD1980 | CD1979 + CD1978 + CD1980 → CD1979:CD1978:CD1980 | cytosol | - | - | -
CD2077, pyrK | CD2077 + pyrK → CD2077:pyrK | cytosol | - | - | -
CD2087, pucC1, xdhC1, xdhD | CD2087 + pucC1 + xdhC1 + xdhD → CD2087:pucC1:xdhC1:xdhD | cytosol | - | - | -
CD2087, pucC1, xdhC2, xdhD | CD2087 + pucC1 + xdhC2 + xdhD → CD2087:pucC1:xdhC2:xdhD | cytosol | - | - | -
CD2087, pucC1, xdhC3, xdhD | CD2087 + pucC1 + xdhC3 + xdhD → CD2087:pucC1:xdhC3:xdhD | cytosol | - | - | -
CD2087, pucC2, xdhC1, xdhD | CD2087 + pucC2 + xdhC1 + xdhD → CD2087:pucC2:xdhC1:xdhD | cytosol | - | - | -
CD2087, pucC2, xdhC2, xdhD | CD2087 + pucC2 + xdhC2 + xdhD → CD2087:pucC2:xdhC2:xdhD | cytosol | - | - | -
CD2087, pucC2, xdhC3, xdhD | CD2087 + pucC2 + xdhC3 + xdhD → CD2087:pucC2:xdhC3:xdhD | cytosol | - | - | -
CD2087, xdhB, xdhC1, xdhD | CD2087 + xdhB + xdhC1 + xdhD → CD2087:xdhB:xdhC1:xdhD | cytosol | - | - | -
CD2087, xdhB, xdhC2, xdhD | CD2087 + xdhB + xdhC2 + xdhD → CD2087:xdhB:xdhC2:xdhD | cytosol | - | - | -
CD2087, xdhB, xdhC3, xdhD | CD2087 + xdhB + xdhC3 + xdhD → CD2087:xdhB:xdhC3:xdhD | cytosol | - | - | -
CD2327, CD2326, CD2325 | CD2327 + CD2326 + CD2325 → CD2327:CD2326:CD2325 | cytosol | - | - | -
CD2332, CD2334 | CD2332 + CD2334 → CD2332:CD2334 | cytosol | - | - | -
CD2512, CD2510 | CD2512 + CD2510 → CD2512:CD2510 | cytosol | - | - | -
CD2566, CD2567, CD2568 | CD2566 + CD2567 + CD2568 → CD2566:CD2567:CD2568 | cytosol | - | - | -
CD2875, CD2876, CD2878 | CD2875 + CD2876 + CD2878 → CD2875:CD2876:CD2878 | cytosol | - | - | -
CD2975, CD2877, CD2878 | CD2975 + CD2877 + CD2878 → CD2975:CD2877:CD2878 | cytosol | - | - | -
CD3015, CD3014, CD3013 | CD3015 + CD3014 + CD3013 → CD3015:CD3014:CD3013 | cytosol | - | - | -
CD3027, CD3030 | CD3027 + CD3030 → CD3027:CD3030 | cytosol | - | - | -
CD3030, CD3027 | CD3030 + CD3027 → CD3030:CD3027 | cytosol | - | - | -
CD3058, CD3061 | CD3058 + CD3061 → CD3058:CD3061 | cytosol | - | - | -
CD3080, CD3049, CD3048 | CD3080 + CD3049 + CD3048 → CD3080:CD3049:CD3048 | cytosol | - | - | -
CD3080, CD3081, CD3082 | CD3080 + CD3081 + CD3082 → CD3080:CD3081:CD3082 | cytosol | - | - | -
CD3101, CD3103 | CD3101 + CD3103 → CD3101:CD3103 | cytosol | - | - | -
CD3179, pyrK | CD3179 + pyrK → CD3179:pyrK | cytosol | - | - | -
CD3278, CD3279, CD3277, CD3276 | CD3278 + CD3279 + CD3277 + CD3276 → CD3278:CD3279:CD3277:CD3276 | cytosol | - | - | -
CD3417, CD3416, CD3415, CD3414 | CD3417 + CD3416 + CD3415 + CD3414 → CD3417:CD3416:CD3415:CD3414 | cytosol | - | - | -
CD3445, CD3444, CD3443 | CD3445 + CD3444 + CD3443 → CD3445:CD3444:CD3443 | cytosol | - | - | -
CD3629, CD3630 | CD3629 + CD3630 → CD3629:CD3630 | cytosol | - | - | -
accA, accD, accB, accC | accA + accD + accB + accC → accA:accD:accB:accC | cytosol | - | - | -
asrA, asrB, asrC | asrA + asrB + asrC → asrA:asrB:asrC | cytosol | - | - | -
atpA, atpB, atpF, atpH, atpG, atpD, atpC, atpI, atpZ | atpA + atpB + atpF + atpH + atpG + atpD + atpC + atpI + atpZ → atpA:atpB:atpF:atpH:atpG:atpD:atpC:atpI:atpZ | cytosol | - | - | -
atpA, atpB, atpF, atpH, atpG, atpD, atpE, atpI, atpZ | atpA + atpB + atpF + atpH + atpG + atpD + atpE + atpI + atpZ → atpA:atpB:atpF:atpH:atpG:atpD:atpE:atpI:atpZ | cytosol | - | - | -
carB1, carB2, carA | carB1 + carB2 + carA → carB1:carB2:carA | cytosol | - | - | -
carB1, carB2, pyrAA2 | carB1 + carB2 + pyrAA2 → carB1:carB2:pyrAA2 | cytosol | - | - | -
carB, carA | carB + carA → carB:carA | cytosol | - | - | -
carB, pyrAA2 | carB + pyrAA2 → carB:pyrAA2 | cytosol | - | - | -
cbiO2, cbiO1, cbiQ, cbiN, cbiM | cbiO2 + cbiO1 + cbiQ + cbiN + cbiM → cbiO2:cbiO1:cbiQ:cbiN:cbiM | cytosol | - | - | -
cbiO, CD0326, cbiN, cbiM | cbiO + CD0326 + cbiN + cbiM → cbiO:CD0326:cbiN:cbiM | cytosol | - | - | -
celC, celB, celA | celC + celB + celA → celC:celB:celA | cytosol | - | - | -
crt1, CD0803, hbd, thlA2 | crt1 + CD0803 + hbd + thlA2 → crt1:CD0803:hbd:thlA2 | cytosol | - | - | -
eutA, eutB, eutC | eutA + eutB + eutC → eutA:eutB:eutC | cytosol | - | - | -
eutB, eutC | eutB + eutC → eutB:eutC | cytosol | - | - | -
fabH, fabF, CD2577, fabZ | fabH + fabF + CD2577 + fabZ → fabH:fabF:CD2577:fabZ | cytosol | - | - | -
fabH, fabF, fabG, fabZ | fabH + fabF + fabG + fabZ → fabH:fabF:fabG:fabZ | cytosol | - | - | -
fumA, fumB | fumA + fumB → fumA:fumB | cytosol | - | - | -
gcvTPA, gcvH | gcvTPA + gcvH → gcvTPA:gcvH | cytosol | - | - | -
gcvTPA, gcvPB | gcvTPA + gcvPB → gcvTPA:gcvPB | cytosol | - | - | -
grdA, grdE, grdD | grdA + grdE + grdD → grdA:grdE:grdD | cytosol | - | - | -
grdB, grdC, grdX | grdB + grdC + grdX → grdB:grdC:grdX | cytosol | - | - | -
grdC, grdB, grdX | grdC + grdB + grdX → grdC:grdB:grdX | cytosol | - | - | -
grdD, grdA, grdX | grdD + grdA + grdX → grdD:grdA:grdX | cytosol | - | - | -
gutA, srlEa, srlEb, srlB | gutA + srlEa + srlEb + srlB → gutA:srlEa:srlEb:srlB | cytosol | - | - | -
hadI, hadB, hadC | hadI + hadB + hadC → hadI:hadB:hadC | cytosol | - | - | -
hisH, hisF | hisH + hisF → hisH:hisF | cytosol | - | - | -
hisZ, hisG | hisZ + hisG → hisZ:hisG | cytosol | - | - | -
hpdC, hpdB, hpdA | hpdC + hpdB + hpdA → hpdC:hpdB:hpdA | cytosol | - | - | -
hymA, hymB, CD3407 | hymA + hymB + CD3407 → hymA:hymB:CD3407 | cytosol | - | - | -
kdpA, kdpB, kdpC | kdpA + kdpB + kdpC → kdpA:kdpB:kdpC | cytosol | - | - | -
leuC, leuD | leuC + leuD → leuC:leuD | cytosol | - | - | -
metN, metI, metQ, CD1653 | metN + metI + metQ + CD1653 → metN:metI:metQ:CD1653 | cytosol | - | - | -
nrdE, nrdF | nrdE + nrdF → nrdE:nrdF | cytosol | - | - | -
ntpD, ntpB, ntpA, ntpC, ntpE, ntpF, ntpK | ntpD + ntpB + ntpA + ntpC + ntpE + ntpF + ntpK → ntpD:ntpB:ntpA:ntpC:ntpE:ntpF:ntpK | cytosol | - | - | -
opuCA, opuCC, CD3215 | opuCA + opuCC + CD3215 → opuCA:opuCC:CD3215 | cytosol | - | - | -
oraS, oraE | oraS + oraE → oraS:oraE | cytosol | - | - | -
ortA, ortB | ortA + ortB → ortA:ortB | cytosol | - | - | -
pabA, pabB | pabA + pabB → pabA:pabB | cytosol | - | - | -
potA, potC, potB, potD | potA + potC + potB + potD → potA:potC:potB:potD | cytosol | - | - | -
prdA, prdB | prdA + prdB → prdA:prdB | cytosol | - | - | -
prdF, prdE, prdD | prdF + prdE + prdD → prdF:prdE:prdD | cytosol | - | - | -
ptsG-A, ptsG-BC | ptsG-A + ptsG-BC → ptsG-A:ptsG-BC | cytosol | - | - | -
pyrD, pyrK | pyrD + pyrK → pyrD:pyrK | cytosol | - | - | -
pyrK, CD2077 | pyrK + CD2077 → pyrK:CD2077 | cytosol | - | - | -
pyrK, CD3179 | pyrK + CD3179 → pyrK:CD3179 | cytosol | - | - | -
rbsA, rbsC, rbsB | rbsA + rbsC + rbsB → rbsA:rbsC:rbsB | cytosol | - | - | -
ribH, ribE | ribH + ribE → ribH:ribE | cytosol | - | - | -
rpiB1, rpiB2 | rpiB1 + rpiB2 → rpiB1:rpiB2 | cytosol | - | - | -
scoA, scoB | scoA + scoB → scoA:scoB | cytosol | - | - | -
srlA, srlEa, srlEb, srlB | srlA + srlEa + srlEb + srlB → srlA:srlEa:srlEb:srlB | cytosol | - | - | -
thiF, thiS, thiG, CD2156, thiI | thiF + thiS + thiG + CD2156 + thiI → thiF:thiS:thiG:CD2156:thiI | cytosol | - | - | -
thiF, thiS, thiG, thiH, thiI | thiF + thiS + thiG + thiH + thiI → thiF:thiS:thiG:thiH:thiI | cytosol | - | - | -
xdhA1, pucC1, xdhC1, xdhD | xdhA1 + pucC1 + xdhC1 + xdhD → xdhA1:pucC1:xdhC1:xdhD | cytosol | - | - | -
xdhA1, pucC1, xdhC2, xdhD | xdhA1 + pucC1 + xdhC2 + xdhD → xdhA1:pucC1:xdhC2:xdhD | cytosol | - | - | -
xdhA1, pucC1, xdhC3, xdhD | xdhA1 + pucC1 + xdhC3 + xdhD → xdhA1:pucC1:xdhC3:xdhD | cytosol | - | - | -
xdhA1, pucC2, xdhC1, xdhD | xdhA1 + pucC2 + xdhC1 + xdhD → xdhA1:pucC2:xdhC1:xdhD | cytosol | - | - | -
xdhA1, pucC2, xdhC2, xdhD | xdhA1 + pucC2 + xdhC2 + xdhD → xdhA1:pucC2:xdhC2:xdhD | cytosol | - | - | -
xdhA1, pucC2, xdhC3, xdhD | xdhA1 + pucC2 + xdhC3 + xdhD → xdhA1:pucC2:xdhC3:xdhD | cytosol | - | - | -
xdhA1, xdhB, xdhC1, xdhD | xdhA1 + xdhB + xdhC1 + xdhD → xdhA1:xdhB:xdhC1:xdhD | cytosol | - | - | -
xdhA1, xdhB, xdhC2, xdhD | xdhA1 + xdhB + xdhC2 + xdhD → xdhA1:xdhB:xdhC2:xdhD | cytosol | - | - | -
xdhA1, xdhB, xdhC3, xdhD | xdhA1 + xdhB + xdhC3 + xdhD → xdhA1:xdhB:xdhC3:xdhD | cytosol | - | - | -
xdhA2, pucC1, xdhC1, xdhD | xdhA2 + pucC1 + xdhC1 + xdhD → xdhA2:pucC1:xdhC1:xdhD | cytosol | - | - | -
xdhA2, pucC1, xdhC2, xdhD | xdhA2 + pucC1 + xdhC2 + xdhD → xdhA2:pucC1:xdhC2:xdhD | cytosol | - | - | -
xdhA2, pucC1, xdhC3, xdhD | xdhA2 + pucC1 + xdhC3 + xdhD → xdhA2:pucC1:xdhC3:xdhD | cytosol | - | - | -
xdhA2, pucC2, xdhC1, xdhD | xdhA2 + pucC2 + xdhC1 + xdhD → xdhA2:pucC2:xdhC1:xdhD | cytosol | - | - | -
xdhA2, pucC2, xdhC2, xdhD | xdhA2 + pucC2 + xdhC2 + xdhD → xdhA2:pucC2:xdhC2:xdhD | cytosol | - | - | -
xdhA2, pucC2, xdhC3, xdhD | xdhA2 + pucC2 + xdhC3 + xdhD → xdhA2:pucC2:xdhC3:xdhD | cytosol | - | - | -
xdhA2, xdhB, xdhC1, xdhD | xdhA2 + xdhB + xdhC1 + xdhD → xdhA2:xdhB:xdhC1:xdhD | cytosol | - | - | -
xdhA2, xdhB, xdhC2, xdhD | xdhA2 + xdhB + xdhC2 + xdhD → xdhA2:xdhB:xdhC2:xdhD | cytosol | - | - | -
xdhA2, xdhB, xdhC3, xdhD | xdhA2 + xdhB + xdhC3 + xdhD → xdhA2:xdhB:xdhC3:xdhD | cytosol | - | - | -
xdhA3, pucC1, xdhC1, xdhD | xdhA3 + pucC1 + xdhC1 + xdhD → xdhA3:pucC1:xdhC1:xdhD | cytosol | - | - | -
xdhA3, pucC1, xdhC2, xdhD | xdhA3 + pucC1 + xdhC2 + xdhD → xdhA3:pucC1:xdhC2:xdhD | cytosol | - | - | -
xdhA3, pucC1, xdhC3, xdhD | xdhA3 + pucC1 + xdhC3 + xdhD → xdhA3:pucC1:xdhC3:xdhD | cytosol | - | - | -
xdhA3, pucC2, xdhC1, xdhD | xdhA3 + pucC2 + xdhC1 + xdhD → xdhA3:pucC2:xdhC1:xdhD | cytosol | - | - | -
xdhA3, pucC2, xdhC2, xdhD | xdhA3 + pucC2 + xdhC2 + xdhD → xdhA3:pucC2:xdhC2:xdhD | cytosol | - | - | -
xdhA3, pucC2, xdhC3, xdhD | xdhA3 + pucC2 + xdhC3 + xdhD → xdhA3:pucC2:xdhC3:xdhD | cytosol | - | - | -
xdhA3, xdhB, xdhC1, xdhD | xdhA3 + xdhB + xdhC1 + xdhD → xdhA3:xdhB:xdhC1:xdhD | cytosol | - | - | -
xdhA3, xdhB, xdhC2, xdhD | xdhA3 + xdhB + xdhC2 + xdhD → xdhA3:xdhB:xdhC2:xdhD | cytosol | - | - | -
xdhA3, xdhB, xdhC3, xdhD | xdhA3 + xdhB + xdhC3 + xdhD → xdhA3:xdhB:xdhC3:xdhD | cytosol | - | - | -
xynA, xynB, xynC, xynD | xynA + xynB + xynC + xynD → xynA:xynB:xynC:xynD | cytosol | - | - | -